Organism: Mus musculus (Mouse)

Member: tRNA (guanine-N(7)-)-methyltransferase, gene Mettl1, UniProt Q9Z120, EC 2.1.1.33, 2.1.1.-
  guanosine(46) in tRNA + S-adenosyl-L-methionine = N(7)-methylguanosine(46) in tRNA + S-adenosyl-L-homocysteine [RHEA:42708]
  a guanosine in mRNA + S-adenosyl-L-methionine => an N(7)-methylguanosine in mRNA + S-adenosyl-L-homocysteine [RHEA:60508]
  a guanosine in miRNA + S-adenosyl-L-methionine => an N(7)-methylguanosine in miRNA + S-adenosyl-L-homocysteine [RHEA:60512]
  Location: Nucleus
  Evidence for the pathway: experimental (PMID:29983320)
Member: tRNA (guanine-N(7)-)-methyltransferase non-catalytic subunit WDR4, gene Wdr4, UniProt Q9EP82
  Location: Nucleus. Chromosome
  Function: Non-catalytic component of the METTL1-WDR4 methyltransferase complex required for the formation of N(7)-methylguanine in a subset of RNA species, such as tRNAs, mRNAs and microRNAs (miRNAs) (PubMed:29983320). In the METTL1-WDR4 methyltransferase complex, WDR4 acts as a scaffold for tRNA-binding (By similarity). Required for the formation of N(7)-methylguanine at position 46 (m7G46) in a large subset of tRNAs that contain the 5'-RAGGU-3' motif within the variable loop (PubMed:29983320). M7G46 interacts with C13-G22 in the D-loop to stabilize tRNA tertiary structure and protect tRNAs from decay (By similarity). Also required for the formation of N(7)-methylguanine at internal sites in a subset of mRNAs (By similarity). Also required for methylation of a specific subset of miRNAs, such as let-7 (By similarity). Acts as a regulator of embryonic stem cell self-renewal and differentiation (PubMed:29983320). Independently of METTL1, also plays a role in genome stability: localizes at the DNA replication site and regulates endonucleolytic activities of FEN1 (PubMed:29574139).
  Evidence for the pathway: experimental (PMID:29983320)

Pathway: N(7)-methylguanine-tRNA biosynthesis (trna modification) in Mus musculus (Mouse).
